Pathway: ppGpp biosynthesis
Organism: Yersinia pestis bv. Antiqua (strain Angola)

Class: Purine metabolism

Sub-pathway: ppGpp from GTP
Step 2 of 2: Guanosine-5'-triphosphate,3'-diphosphate pyrophosphatase, gene gppA (YpAngola_A0508), UniProt A9R8H6, EC 3.6.1.40
  guanosine 3'-diphosphate 5'-triphosphate + H2O = guanosine 3',5'-bis(diphosphate) + phosphate + H(+) [RHEA:13073]
  Function: Catalyzes the conversion of pppGpp to ppGpp. Guanosine pentaphosphate (pppGpp) is a cytoplasmic signaling molecule which together with ppGpp controls the 'stringent response', an adaptive process that allows bacteria to respond to amino acid starvation, resulting in the coordinated regulation of numerous cellular activities.
  Evidence for the pathway: by sequence model
